Kinetic measurements of one enzymatic reaction
Escherichia coli: glutamate---cysteine ligase (EC 6.3.2.2), gshA (P0A6X0), gshA (P0A6W9), gshA (Q8X900). Source: Escherichia coli gamma-Glutamylcysteine Synthetase (PMID 11675389).
  - forward direction; cofactor Mn2+; recombinant; pH 8.2, 37 °C; Km(Glycine) 0.0017 ± 0.0002 M, concentration(ATP) 0.01 M, concentration(L-Glutamate) 0.025 M, concentration(Mn2+) 0.01 M, Vmax 10.83 ± 0.2778 mol s^-1 g^-1
Escherichia coli: glutamate---cysteine ligase (EC 6.3.2.2), gshA (Q8X900), gshA (P0A6W9), gshA (P0A6X0). Source: Escherichia coli gamma-Glutamylcysteine Synthetase (PMID 11675389).
  - forward direction; cofactor Mg2+; recombinant; pH 8.2, 37 °C; concentration(L-Glutamate) 0.025 M, Vmax 69.72 ± 6.944 mol s^-1 g^-1, concentration(ATP) 0.01 M, Km(Glycine) 0.0176 ± 0.0002 M, concentration(Mg2+) 0.025 M

Reaction: ATP + Glycine + L-Glutamate <-> ADP + Phosphate + L-gamma-Glutamylglycine (SABIO-RK)